dynll2a (ZFIN:ZDB-GENE-030828-11)
Organism: Danio rerio
Type: Gene Ontology causal activity model

Other statements:
- dynll2a (located in P granule) [PMID 18507824]
- dynll2a (located in cytoplasm) [PMID 18507824]
- dynll2a (located in nucleus) [PMID 18507824]